A KEGG ortholog group

[Reactions catalysed]
* (2R)-O-Phospho-3-sulfolactate <=> Sulfite + Phosphoenolpyruvate (R07476)

[Pathways]
* Methane metabolism (map00680)
* Metabolic pathways (map01100)
* Microbial metabolism in diverse environments (map01120)
* Biosynthesis of cofactors (map01240)

[Modules]
* Coenzyme M biosynthesis (M00358)

[Functional classification]
* Enzymes > 4. Lyases > 4.4  Carbon-sulfur lyases > 4.4.1  Carbon-sulfur lyases (only sub-subclass identified to date) > 4.4.1.19  this ortholog

The ortholog described above: phosphosulfolactate synthase
KEGG ortholog K08097
Symbol: comA
EC: 4.4.1.19

[Genes in model organisms]
* Bacillus subtilis subsp. subtilis 168: yitD

[Cross-references]
* COG: COG1809
* GO: 0043817

[References]
* Graham DE et al. Identification of coenzyme M biosynthetic phosphosulfolactate synthase: a new family of sulfonate-biosynthesizing enzymes. J Biol Chem 277:13421-9 (2002) doi:10.1074/jbc.M201011200
